SIX1: innate immunity interactions
Curated in InnateDB. Organism: Homo sapiens.

AES interacts with SIX1 (physical association). two hybrid, PMID 25416956
SIX1 interacts with MDFI (physical association). pull down, epithelial cell, embryonic kidney cell line, PMID 16189514; affinity chromatography technology, PMID 16189514
SIX1 physically interacts with CDH1 (physical interaction). gst pull down, PMID 17130831